Relations of Homo sapiens DDA1 in PhosphoSitePlus, through Pathway Commons

DDA1 has its phosphorylation controlled by AURKB [PMID 18669648, 20068231, 20166139, 21712546, 21983960, 22267324 and 10 more].